Organism: Homo sapiens

Regulation collected from pathway and interaction resources:
1. PECAM1 (Platelet endothelial cell adhesion molecule) activates [this gene product] [Baccin2019, CellChatDB, CellPhoneDB, HPRD, ICELLNET, LRdb, SIGNOR, Wang, connectomeDB2020; PMID 23308177, 26407101, 9551996, 18626062]
2. LCK (Tyrosine-protein kinase Lck) acts on [this gene product] [HPRD, MPPI, PhosphoPoint, SPIKE; PMID 10636863, 16189514]
3. PRKG2 (cGMP-dependent protein kinase 2) activates [this gene product] [CA1, Cui2007, Wang; PMID 8663443]
4. Signalling regulators without a cited paper, each activates [this gene product]: CXCL8, IFNA1, TNF [Wang]; PRKACA, PRKCA [KEGG]
5. NFKB1 complex induces transcription of [this gene product] [ExTRI, TRRUST; PMID 17322278, 18341691, 18384744, 18441094]
6. NFKB1 (Nuclear factor NF-kappa-B p105 subunit) induces transcription of [this gene product] [ExTRI, TRRUST, DoRothEA confidence D; PMID 17322278, 18341691, 18384744, 18441094]
7. NFKB1+NFKB2 complex induces transcription of [this gene product] [ExTRI, TRRUST; PMID 17322278, 18341691, 18384744, 18441094]
8. NFKB1+REL complex induces transcription of [this gene product] [ExTRI, TRRUST; PMID 17322278, 18341691, 18384744, 18441094]
9. NFKB1+RELA complex induces transcription of [this gene product] [ExTRI, TRRUST; PMID 17322278, 18341691, 18384744, 18441094]
10. NFKB1+RELB complex induces transcription of [this gene product] [ExTRI, TRRUST; PMID 17322278, 18341691, 18384744, 18441094]
11. NFKB2 complex induces transcription of [this gene product] [ExTRI, TRRUST; PMID 17322278, 18341691, 18384744, 18441094]
12. NFKB2+REL complex induces transcription of [this gene product] [ExTRI, TRRUST; PMID 17322278, 18341691, 18384744, 18441094]
13. NFKB2+RELA complex induces transcription of [this gene product] [ExTRI, TRRUST; PMID 17322278, 18341691, 18384744, 18441094]
14. NFKB2+RELB complex induces transcription of [this gene product] [ExTRI, TRRUST; PMID 17322278, 18341691, 18384744, 18441094]
15. REL complex induces transcription of [this gene product] [ExTRI, TRRUST; PMID 17322278, 18341691, 18384744, 18441094]
16. RELA complex induces transcription of [this gene product] [ExTRI, TRRUST; PMID 17322278, 18341691, 18384744, 18441094]
17. RELA (Transcription factor p65) induces transcription of [this gene product] [ExTRI, TRRUST, DoRothEA confidence D; PMID 17322278, 18341691, 18384744, 18441094]
18. RELA+RELB complex induces transcription of [this gene product] [ExTRI, TRRUST; PMID 17322278, 18341691, 18384744, 18441094]
19. RELB complex induces transcription of [this gene product] [ExTRI, TRRUST; PMID 17322278, 18341691, 18384744, 18441094]
20. REL+RELA complex induces transcription of [this gene product] [ExTRI, TRRUST; PMID 17322278, 18341691, 18384744, 18441094]
21. REL+RELB complex induces transcription of [this gene product] [ExTRI, TRRUST; PMID 17322278, 18341691, 18384744, 18441094]
22. TCF3 (Transcription factor E2-alpha) induces transcription of [this gene product] [ExTRI, HTRI, HTRIdb, NTNU.Curated, DoRothEA confidence D; PMID 21212793, 21551245]
23. FOXP3 (Forkhead box protein P3) regulates transcription of [this gene product] [HTRIdb; PMID 20554955]
24. MYC (Myc proto-oncogene protein) induces transcription of [this gene product] [TRRUST, DoRothEA confidence D; PMID 11519042]
25. hsa-miR-140-3p targets the mRNA of [this gene product] [miRTarBase; PMID 22773691, 33121100]
26. hsa-miR-26a-5p targets the mRNA of [this gene product] [miRTarBase; PMID 31907356]
27. hsa-miR-26b-5p targets the mRNA of [this gene product] [miRTarBase; PMID 31907356]
28. Binding partners, no direction known: CBL [HINT, Lit-BM-17; PMID 18974118, 19635790]; CD4 [HPRD, SPIKE; PMID 7539755, 16189514]; FCGR3A [HPRD, SPIKE; PMID 11895784, 16189514]; RYR1 [KEGG, Wang]

Intercellular roles and location: adhesion, cell adhesion, cell surface, cell surface enzyme, cell surface ligand, extracellular, intracellular, plasma membrane, receptor, transmembrane, transmembrane predicted
SIGNOR pathways: Oxytocin signaling

Target: CD38
Identifier: P28907
Protein name: ADP-ribosyl cyclase/cyclic ADP-ribose hydrolase 1